ZNF385B: innate immunity interactions
Curated in InnateDB. Organism: Homo sapiens.

- BMI1 interacts with ZNF385B (physical association). coimmunoprecipitation, epithelial cell, prostate gland, PMID 24457600; affinity chromatography technology, PMID 24457600